Protoporphyrin-IX biosynthesis in Rhodopirellula baltica (strain DSM 10527 / NCIMB 13988 / SH1)

Class: Porphyrin-containing compound metabolism

Sub-pathway: 5-aminolevulinate from L-glutamyl-tRNA(Glu)
Step 1 of 2: Glutamyl-tRNA reductase, gene hemA (RB9848), UniProt Q7UKZ2, EC 1.2.1.70
  (S)-4-amino-5-oxopentanoate + tRNA(Glu) + NADP(+) = L-glutamyl-tRNA(Glu) + NADPH + H(+) [RHEA:12344]
  Function: Catalyzes the NADPH-dependent reduction of glutamyl-tRNA(Glu) to glutamate 1-semialdehyde (GSA).
  Evidence for the pathway: by sequence model
Step 2 of 2: Glutamate-1-semialdehyde 2,1-aminomutase, gene hemL (RB6831), UniProt Q7UPM9, EC 5.4.3.8
  (S)-4-amino-5-oxopentanoate = 5-aminolevulinate [RHEA:14265]
  Cofactors: pyridoxal 5'-phosphate
  Location: Cytoplasm
  Evidence for the pathway: by sequence model

Sub-pathway: coproporphyrinogen-III from 5-aminolevulinate
Step 2 of 4: Porphobilinogen deaminase, gene hemC (RB6828), UniProt Q7UPN0, EC 2.5.1.61
  4 porphobilinogen + H2O = hydroxymethylbilane + 4 NH4(+) [RHEA:13185]
  Cofactors: dipyrromethane
  Function: Tetrapolymerization of the monopyrrole PBG into the hydroxymethylbilane pre-uroporphyrinogen in several discrete steps.
  Evidence for the pathway: by sequence model
